One subsystem of OptFlux repository model iAC560, a genome-scale metabolic model of Leishmania major strain Friedlin: 2 reactions and 2 genes.

1. 4-Nitrocatechol oxidoreductase
   4 Nitrocatechol + 3 H + O2 => Benzene 1 2 4 triol + H2O + Nitrite  (cytosol)
   Genes: LmjF27.0090

2. 4-Nitrophenyl phosphate phosphohydrolase, EC 3.1.3.41
   4 Nitrophenyl phosphate + H2O => 4 Nitrophenol + 2 H + Phosphate  (cytosol)
   Genes: LmjF31.2340

Genes: LmjF27.0090, LmjF31.2340

Subsystem: *Gamma-Hexachlorocyclohexane Degradation